Relations of Homo sapiens MAZ in PhosphoSitePlus, through Pathway Commons

MAZ has its phosphorylation controlled by AKT1 [PMID 26902421]; CSNK2A1 [PMID 10448092]; MAPK3 [PMID 11809795].